Reaction: a fibrin + ADSGEGDFXAEGGGVR* = Fibrinogen
Not balanced or not checked.

The same reaction in each source database:
- SABIO-RK: Fibrinogen = Fibrin + Fibrinopeptide A

Names: thrombin
EC numbers: 3.4.21.5 (thrombin)
Source identifiers: SABIO-RK 7031
MetaNetX MNXR133140
